NAD salvage (plants)

Source: MetaCyc pathway diagram

Identifier: PWY-5381

Processes:
1. NAD+ + H2O => AMP + 2 H+ + NMN
   catalysed by: NadN [outer membrane-bounded periplasmic space] (inhibited by AMP [outer membrane-bounded periplasmic space], ADP [outer membrane-bounded periplasmic space]); NAD pyrophosphatase; NADH pyrophosphatase 1; PnuE [outer membrane-bounded periplasmic space]
2. H2O + NMN => 1-(β-D ribofuranosyl)nicotinamide + phosphate
   catalysed by: NadN [outer membrane-bounded periplasmic space]; Hel; 5'-NT
3. H2O + 1-(β-D ribofuranosyl)nicotinamide => nicotinamide + H+ + D-ribofuranose
   catalysed by: YDR400W [nuclear lumen]
4. H2O + NMN => H+ + D-ribofuranose 5-phosphate + nicotinamide
   catalysed by: NMN nucleosidase
5. H2O + nicotinamide => ammonium + nicotinate
   catalysed by: PNC1 (inhibited by ADP-D-ribose, NAD+, NMN, ADP); AmdA; PncA (inhibited by NAD+); nicotinamidase
6. H2O + nicotinate + PRPP + ATP => diphosphate + phosphate + ADP + NaMN
   catalysed by: nicotinate phosphoribosyl transferase; nicotinate phosphoribosyltransferase (needs or is activated by ATP); PncB
7. NaMN + H2O => nicotinate + H+ + D-ribofuranose 5-phosphate
   catalysed by: NaMN nucleosidase
8. D-ribulose 1-phosphate + H+ + nicotinate => β-D-ribosylnicotinate + phosphate
9. β-D-ribosylnicotinate + ATP => H+ + NaMN + ADP
   catalysed by: nicotinamide riboside kinase
10. H+ + NaMN + ATP => nicotinate adenine dinucleotide + diphosphate
   catalysed by: nicotinate mononucleotide adenylyltransferase; PNAT-3; nicotinamide mononucleotide adenylyltransferase [multifunctional]; nicotinate nucleotide adenylyltransferase (needs or is activated by Ni2+) (inhibited by Hg2+); nicotinamide mononucleotide adenylyltransferase 1; nicotinamide mononucleotide adenylyltransferase 2; NadD (needs or is activated by Mg2+, K+)
11. nicotinate adenine dinucleotide + gln + H2O + ATP => AMP + NAD+ + H+ + glu + diphosphate
   catalysed by: NadE; glutamine-dependent NAD(+) synthetase; NAD synthetase (glutamine dependent); glutamine-dependent NAD synthase
